Organism: Yersinia pestis bv. Antiqua (strain Antiqua)

Member: 3-ketoacyl-CoA thiolase, gene fadA (YPA_3437), UniProt Q1C2C3, EC 2.3.1.16
  an acyl-CoA + acetyl-CoA = a 3-oxoacyl-CoA + CoA [RHEA:21564]
  Location: Cytoplasm
  Evidence for the pathway: by sequence model
Member: Fatty acid oxidation complex subunit alpha, gene fadB (YPA_3436), UniProt Q1C2C4, EC 4.2.1.17, 5.1.2.3, 5.3.3.8, 1.1.1.35
  a (3S)-3-hydroxyacyl-CoA + NAD(+) = a 3-oxoacyl-CoA + NADH + H(+) [RHEA:22432]
  a (3S)-3-hydroxyacyl-CoA = a (2E)-enoyl-CoA + H2O [RHEA:16105]
  a 4-saturated-(3S)-3-hydroxyacyl-CoA = a (3E)-enoyl-CoA + H2O [RHEA:20724]
  (3S)-3-hydroxybutanoyl-CoA = (3R)-3-hydroxybutanoyl-CoA [RHEA:21760]
  a (3Z)-enoyl-CoA = a 4-saturated (2E)-enoyl-CoA [RHEA:45900]
  a (3E)-enoyl-CoA = a 4-saturated (2E)-enoyl-CoA [RHEA:45228]
  Function: Involved in the aerobic and anaerobic degradation of long-chain fatty acids via beta-oxidation cycle. Catalyzes the formation of 3-oxoacyl-CoA from enoyl-CoA via L-3-hydroxyacyl-CoA. It can also use D-3-hydroxyacyl-CoA and cis-3-enoyl-CoA as substrate.
  Evidence for the pathway: by sequence model
Member: 3-ketoacyl-CoA thiolase, gene fadI (YPA_2098), UniProt Q1C659, EC 2.3.1.16
  an acyl-CoA + acetyl-CoA = a 3-oxoacyl-CoA + CoA [RHEA:21564]
  Location: Cytoplasm
  Function: Catalyzes the final step of fatty acid oxidation in which acetyl-CoA is released and the CoA ester of a fatty acid two carbons shorter is formed.
  Evidence for the pathway: by sequence model
Member: Fatty acid oxidation complex subunit alpha, gene fadJ (YPA_2097), UniProt Q1C660, EC 4.2.1.17, 5.1.2.3, 1.1.1.35
  a (3S)-3-hydroxyacyl-CoA = a (2E)-enoyl-CoA + H2O [RHEA:16105]
  a 4-saturated-(3S)-3-hydroxyacyl-CoA = a (3E)-enoyl-CoA + H2O [RHEA:20724]
  a (3S)-3-hydroxyacyl-CoA + NAD(+) = a 3-oxoacyl-CoA + NADH + H(+) [RHEA:22432]
  (3S)-3-hydroxybutanoyl-CoA = (3R)-3-hydroxybutanoyl-CoA [RHEA:21760]
  Location: Cytoplasm
  Function: Catalyzes the formation of a hydroxyacyl-CoA by addition of water on enoyl-CoA. Also exhibits 3-hydroxyacyl-CoA epimerase and 3-hydroxyacyl-CoA dehydrogenase activities.
  Evidence for the pathway: by sequence model

Pathway: fatty acid beta-oxidation (lipid metabolism) in Yersinia pestis bv. Antiqua (strain Antiqua).
